Hat2016 - Reponse of p53 System to irradiation in cell fate decision making (BioModels BIOMD0000000943)

Organism: Homo sapiens
Publication: PMID 26928575, doi:10.1371/journal.pcbi.1004787
Annotated as: GO:0007049

The p53 transcription factor is a regulator of key cellular processes including DNA repair, cell cycle arrest, and apoptosis. In this theoretical study, we investigate how the complex circuitry of the p53 network allows for stochastic yet unambiguous cell fate decision-making. The proposed Markov chain model consists of the regulatory core and two subordinated bistable modules responsible for cell cycle arrest and apoptosis. The regulatory core is controlled by two negative feedback loops (regulated by Mdm2 and Wip1) responsible for oscillations, and two antagonistic positive feedback loops (regulated by phosphatases Wip1 and PTEN) responsible for bistability. By means of bifurcation analysis of the deterministic approximation we capture the recurrent solutions (i.e., steady states and limit cycles) that delineate temporal responses of the stochastic system. Direct switching from the limit-cycle oscillations to the "apoptotic" steady state is enabled by the existence of a subcritical Neimark-Sacker bifurcation in which the limit cycle loses its stability by merging with an unstable invariant torus. Our analysis provides an explanation why cancer cell lines known to have vastly diverse expression levels of Wip1 and PTEN exhibit a broad spectrum of responses to DNA damage: from a fast transition to a high level of p53 killer (a p53 phosphoform which promotes commitment to apoptosis) in cells characterized by high PTEN and low Wip1 levels to long-lasting p53 level oscillations in cells having PTEN promoter methylated (as in, e.g., MCF-7 cell line).

Compartments: nuclear (size 1) NCIT:C13361; cytoplasm (size 1) GO:0005737

Species
- DNA_double_strand_break [nuclear]: initial 0; GO:0035861
- ATM_phosphorylated [nuclear]: initial 0; UniProt Q13315 ATM
- SIAH1_0 [nuclear]: initial 100000; UniProt Q8IUQ4 SIAH1
- HIPK2 [nuclear]: initial 0; UniProt Q9H2X6 HIPK2
- p53_0phosphorylated [nuclear]: initial 0; UniProt P04637 TP53
- p53_arrester [nuclear]: initial 0; UniProt P04637 TP53
- p53_S46phosphorylated [nuclear]: initial 0; UniProt P04637 TP53
- Mdm2_nuc_S166S186phosphorylated [nuclear]: initial 0; UniProt Q00987 MDM2
- Wip1 [nuclear]: initial 0; UniProt O15297 PPM1D
- p53_killer [nuclear]: initial 0; UniProt P04637 TP53
- Mdm2 mRNA [nuclear]: symbol Mdm2_mRNA; initial 0; UniProt Q00987 MDM2; CHEBI:33697
- Mdm2_cyt_0phosphorylated [cytoplasm]: initial 0; UniProt Q00987 MDM2
- Mdm2_cyt_S166S186phosphorylated [cytoplasm]: initial 0; UniProt Q00987 MDM2
- AKT_phosphorylated [cytoplasm]: initial 0; UniProt P31749 AKT1
- Mdm2_nuc_S166S186p_S395p [nuclear]: initial 0; UniProt Q00987 MDM2
- Wip1 mRNA [nuclear]: symbol Wip1_mRNA; initial 0; UniProt O15297 PPM1D; CHEBI:33697
- PTEN mRNA [nuclear]: symbol PTEN_mRNA; initial 0; UniProt P60484 PTEN; CHEBI:33697
- PTEN [nuclear]: initial 0; UniProt P60484 PTEN
- PIP3 [nuclear]: initial 0
- p21_mRNA [nuclear]: initial 0; NCIT:C17388; CHEBI:33697
- p21_(free) [nuclear]: symbol p21__free; initial 0; NCIT:C17388
- Cyclin_E (free) [nuclear]: symbol Cyclin_E__free; initial 0; UniProt O96020 CCNE2
- Cyclin_E:p21_complex [nuclear]: symbol Cyclin_E_p21_complex; initial 0; NCIT:C17388; UniProt O96020 CCNE2
- Rb1_0_(free) [nuclear]: symbol Rb1_0__free; initial 300000; UniProt P06400 RB1
- Rb1_0:E2F1 complex [nuclear]: symbol Rb1_0_E2F1_complex; initial 0; UniProt Q01094 E2F1; UniProt P06400 RB1
- Bax_mRNA [nuclear]: initial 0; UniProt Q07812 BAX; CHEBI:33697
- Bax_(free) [nuclear]: symbol Bax__free; initial 0; UniProt Q07812 BAX
- BclXL_(free) [cytoplasm]: symbol BclXL__free; initial 100000; UniProt Q07817 BCL2L1
- Bax:BclXL_complex [nuclear]: symbol Bax_BclXL_complex; initial 0; UniProt Q92934 BAD; UniProt Q07812 BAX
- Bad_0_(free) [cytoplasm]: symbol Bad_0__free; initial 60000; UniProt Q92934 BAD
- Bad_phosphorylated_(free) [cytoplasm]: symbol Bad_phosphorylated__free; initial 0; UniProt Q92934 BAD
- proCaspase [nuclear]: initial 0; NCIT:C48044
- Caspase [nuclear]: initial 0; UniProt P42575 CASP2
- ATM_tot [nuclear]: initial 100000; fixed; UniProt Q13315 ATM
- AKT_tot [nuclear]: initial 100000; fixed; UniProt P31749 AKT1
- PIP_tot [nuclear]: initial 100000; fixed
- PI3K_tot [nuclear]: initial 100000; fixed; UniProt P27986 PIK3R1
- E2F1_tot [nuclear]: initial 200000; fixed; UniProt Q01094 E2F1
- Fourteen33_tot [nuclear]: initial 200000; fixed; UniProt P31947 SFN
- ATM_0 [nuclear]: initial 100000; fixed; UniProt Q13315 ATM
- SIAH1_phosphorylated [nuclear]: initial 0; fixed; UniProt Q8IUQ4 SIAH1
- AKT_0 [cytoplasm]: initial 100000; fixed; UniProt P31749 AKT1
- PIP2 [nuclear]: initial 100000; fixed
- Rb_tot [nuclear]: initial 300000; fixed; UniProt P06400 RB1
- SIAH1_tot [nuclear]: initial 100000; fixed; UniProt Q8IUQ4 SIAH1
- Bad_tot [cytoplasm]: initial 60000; fixed; UniProt Q92934 BAD
- BclXL_tot [cytoplasm]: initial 100000; fixed; UniProt Q07817 BCL2L1
- Rb_phosphorylated [nuclear]: initial 0; fixed; UniProt P06400 RB1
- E2F1 [nuclear]: initial 200000; fixed; UniProt Q01094 E2F1
- BclXL_Bad_complex [cytoplasm]: initial 0; fixed; UniProt Q92934 BAD; UniProt Q07817 BCL2L1
- Bad_phosphorylated_Fourteen33_complex [cytoplasm]: initial 0; fixed; UniProt P31947 SFN; UniProt Q92934 BAD
- Fourteen33_free [nuclear]: initial 200000; fixed; UniProt P31947 SFN

Reactions
1. DNA damage R1: (nothing) => DNA_double_strand_break [nuclear]
   modifiers: Caspase [nuclear] (raises the rate), DNA_double_strand_break [nuclear]
   rate = nuclear * Function_for_R1(h1, DNA_DSB_due_to_IR, is_IR_switched_on, h2, Caspase, DNA_DSB_max, DNA_double_strand_break)
   NCIT:C16507
2. DNA Repair R2: DNA_double_strand_break [nuclear] => (nothing)
   rate = nuclear * Function_for_R2(DNA_double_strand_break, rep, DNA_DSB_RepairCplx_total)
   GO:0006281
3. Dephoshorylation by Wip1 R3: ATM_phosphorylated [nuclear] => (nothing)
   modifier: Wip1 [nuclear] (raises the rate)
   rate = nuclear * Function_substrate_modifier(d1, Wip1, ATM_phosphorylated)
4. Phoshorylation due to IR R4: (nothing) => ATM_phosphorylated [nuclear]
   modifiers: ATM_0 [nuclear] (raises the rate), DNA_double_strand_break [nuclear]
   rate = nuclear * Function_for_R4(p1, ATM_0, DNA_double_strand_break, h, M1)
5. Phosphorylation by ATM_p R5: SIAH1_0 [nuclear] => (nothing)
   modifier: ATM_phosphorylated [nuclear] (raises the rate)
   rate = nuclear * Function_substrate_modifier(p2, ATM_phosphorylated, SIAH1_0)
6. Dephosphorylation of SIAH1_p R6: (nothing) => SIAH1_0 [nuclear]
   modifier: SIAH1_phosphorylated [nuclear] (raises the rate)
   rate = nuclear * Function_modifier(d2, SIAH1_phosphorylated)
7. Synthesis of HIPK2 R7: (nothing) => HIPK2 [nuclear]
   rate = nuclear * Constant_flux__irreversible(s8)
   NCIT:C61408
8. Degradation induced by Mdm2_nuc_S166S186p and SIAH1 R8: HIPK2 [nuclear] => (nothing)
   modifiers: SIAH1_0 [nuclear] (raises the rate), Mdm2_nuc_S166S186phosphorylated [nuclear] (raises the rate)
   rate = nuclear * Function_for_R8(g7, HIPK2, SIAH1_0, Mdm2_nuc_S166S186phosphorylated)
9. Synthesis of p53_0p R9: (nothing) => p53_0phosphorylated [nuclear]
   rate = nuclear * Constant_flux__irreversible(s6)
   NCIT:C61408
10. Phosphorylation by ATM_p on Ser15 and Ser20 R10: p53_0phosphorylated [nuclear] => p53_arrester [nuclear]
   modifier: ATM_phosphorylated [nuclear] (raises the rate)
   rate = nuclear * Function_substrate_modifier(p3, ATM_phosphorylated, p53_0phosphorylated)
11. Dephosphorylation spontaneous of p53_arrester R11: p53_arrester [nuclear] => p53_0phosphorylated [nuclear]
   rate = nuclear * d3 * p53_arrester
12. Degradation spontanuous and induced by Mdm2_nuc_S166S186p  R12: p53_0phosphorylated [nuclear] => (nothing)
   modifier: Mdm2_nuc_S166S186phosphorylated [nuclear] (raises the rate)
   rate = nuclear * Function_for_R12(g101, g11, Mdm2_nuc_S166S186phosphorylated, h, p53_0phosphorylated)
13. Dephosphorylation of Ser46 by Wip1 R13: p53_S46phosphorylated [nuclear] => p53_0phosphorylated [nuclear]
   modifier: Wip1 [nuclear] (raises the rate)
   rate = nuclear * Function_substrate_modifier(d11, Wip1, p53_S46phosphorylated)
14. Phosphorylation at Ser46 by HIPK2 R14: p53_0phosphorylated [nuclear] => p53_S46phosphorylated [nuclear]
   modifier: HIPK2 [nuclear] (raises the rate)
   rate = nuclear * Function_substrate_modifier(p11, HIPK2, p53_0phosphorylated)
15. Degradation spontaneous and induced by Mdm2_nuc_S166S186p R15: p53_arrester [nuclear] => (nothing)
   modifier: Mdm2_nuc_S166S186phosphorylated [nuclear] (raises the rate)
   rate = nuclear * Function_for_R12(g101, g12, Mdm2_nuc_S166S186phosphorylated, h, p53_arrester)
16. Phosphorylation at Ser46 by HIPK2 R16: p53_arrester [nuclear] => p53_killer [nuclear]
   modifier: HIPK2 [nuclear] (raises the rate)
   rate = nuclear * Function_substrate_modifier(p4, HIPK2, p53_arrester)
17. Dephosphorylation at Ser46 by Wip1 R17: p53_killer [nuclear] => p53_arrester [nuclear]
   modifier: Wip1 [nuclear] (raises the rate)
   rate = nuclear * Function_substrate_modifier(d4, Wip1, p53_killer)
18. Phosphorylation by ATM_p on Ser15 and Ser20 R18: p53_S46phosphorylated [nuclear] => p53_killer [nuclear]
   modifier: ATM_phosphorylated [nuclear] (raises the rate)
   rate = nuclear * Function_substrate_modifier(p3, ATM_phosphorylated, p53_S46phosphorylated)
19. Degradation spontaneous and induced by Mdm2_nuc_S166S186p R19: p53_S46phosphorylated [nuclear] => (nothing)
   modifier: Mdm2_nuc_S166S186phosphorylated [nuclear] (raises the rate)
   rate = nuclear * Function_for_R12(g10, g13, Mdm2_nuc_S166S186phosphorylated, h, p53_S46phosphorylated)
20. Degradation spontaneous and induced by Mdm2_nuc_S166S186p R20: p53_killer [nuclear] => (nothing)
   modifier: Mdm2_nuc_S166S186phosphorylated [nuclear] (raises the rate)
   rate = nuclear * Function_for_R12(g10, g13, Mdm2_nuc_S166S186phosphorylated, h, p53_killer)
21. Dephosphorylation of Ser15 and Ser20 R21: p53_killer [nuclear] => p53_S46phosphorylated [nuclear]
   rate = nuclear * d10 * p53_killer
22. Transcription Mdm2 gene transcription R22: (nothing) => Mdm2 mRNA [nuclear]
   modifier: p53_arrester [nuclear] (raises the rate)
   rate = nuclear * Function_for_R22(s3, q0_mdm2, q1_mdm2, p53_arrester, h, q2)
23. Degradation spontaneous R23: Mdm2 mRNA [nuclear] => (nothing)
   rate = nuclear * g3 * Mdm2_mRNA
24. Translation of mdm2 R24: (nothing) => Mdm2_cyt_0phosphorylated [cytoplasm]
   modifier: Mdm2 mRNA [nuclear] (raises the rate)
   rate = Function_modifier(t3, Mdm2_mRNA)
   GO:0006412
25. Phosphorylation of Mdm2_cyt_0 by AKT_p R25: Mdm2_cyt_0phosphorylated [cytoplasm] => Mdm2_cyt_S166S186phosphorylated [cytoplasm]
   modifier: AKT_phosphorylated [cytoplasm] (raises the rate)
   rate = cytoplasm * Function_substrate_modifier(p5, AKT_phosphorylated, Mdm2_cyt_0phosphorylated)
26. Dephosphorylation at Ser166 and 186 R26: Mdm2_cyt_S166S186phosphorylated [cytoplasm] => Mdm2_cyt_0phosphorylated [cytoplasm]
   rate = cytoplasm * d5 * Mdm2_cyt_S166S186phosphorylated
27. Degradation spontaneous R27: Mdm2_cyt_0phosphorylated [cytoplasm] => (nothing)
   rate = cytoplasm * g14 * Mdm2_cyt_0phosphorylated
28. Nuclear import of Mdm2_cyto_S166S186p R28: Mdm2_cyt_S166S186phosphorylated [cytoplasm] => Mdm2_nuc_S166S186phosphorylated [nuclear]
   rate = i1 * Mdm2_cyt_S166S186phosphorylated
   GO:0051170
29. Degradation spontaneous R29: Mdm2_cyt_S166S186phosphorylated [cytoplasm] => (nothing)
   rate = cytoplasm * g15 * Mdm2_cyt_S166S186phosphorylated
30. Degradation spontaneous R30: Mdm2_nuc_S166S186phosphorylated [nuclear] => (nothing)
   rate = nuclear * g15 * Mdm2_nuc_S166S186phosphorylated
31. Phosphorylation by ATM_p at Ser395 R31: Mdm2_nuc_S166S186phosphorylated [nuclear] => Mdm2_nuc_S166S186p_S395p [nuclear]
   modifier: ATM_phosphorylated [nuclear] (raises the rate)
   rate = nuclear * Function_substrate_modifier(p6, ATM_phosphorylated, Mdm2_nuc_S166S186phosphorylated)
32. Dephosphorylation of Ser395 of Mdm2_nuc_S166S186p_S395p by Wip1 R32: Mdm2_nuc_S166S186p_S395p [nuclear] => Mdm2_nuc_S166S186phosphorylated [nuclear]
   modifier: Wip1 [nuclear] (raises the rate)
   rate = nuclear * Function_substrate_modifier(d6, Wip1, Mdm2_nuc_S166S186p_S395p)
33. Degradation spontaneous R33: Mdm2_nuc_S166S186p_S395p [nuclear] => (nothing)
   rate = nuclear * g15 * Mdm2_nuc_S166S186p_S395p
34. Degradation Ser395p-dependent R34: Mdm2_nuc_S166S186p_S395p [nuclear] => (nothing)
   rate = nuclear * g16 * Mdm2_nuc_S166S186p_S395p
35. Transcription of Wip1 gene R35: (nothing) => Wip1 mRNA [nuclear]
   modifier: p53_arrester [nuclear] (raises the rate)
   rate = nuclear * Function_for_R22(s1, q0_wip1, q1_wip1, p53_arrester, h, q2)
36. Degradation R36: Wip1 mRNA [nuclear] => (nothing)
   rate = nuclear * g1 * Wip1_mRNA
37. Translation of Wip mRNA R37: (nothing) => Wip1 [nuclear]
   modifier: Wip1 mRNA [nuclear] (raises the rate)
   rate = nuclear * Function_modifier(t1, Wip1_mRNA)
   GO:0006412
38. Translation of Wip mRNA R38: Wip1 [nuclear] => (nothing)
   rate = nuclear * g8 * Wip1
   GO:0006412
39. Transcription of PTEN gene R39: (nothing) => PTEN mRNA [nuclear]
   modifier: p53_killer [nuclear] (raises the rate)
   rate = nuclear * Function_for_R22(s2, q0_pten, q1_pten, p53_killer, h, q2)
40. Degradation R40: PTEN mRNA [nuclear] => (nothing)
   rate = nuclear * g2 * PTEN_mRNA
41. Translation of PTEN_mRNA R41: (nothing) => PTEN [nuclear]
   modifier: PTEN mRNA [nuclear] (raises the rate)
   rate = nuclear * Function_modifier(t2, PTEN_mRNA)
   GO:0006412
42. Degradation of PTEN R42: PTEN [nuclear] => (nothing)
   rate = nuclear * g6 * PTEN
43. Phopshorylation of PIP2 by PI3K R43: (nothing) => PIP3 [nuclear]
   modifiers: PIP2 [nuclear] (raises the rate), PI3K_tot [nuclear]
   rate = nuclear * Function_for_R43(p8, PIP2, PI3K_tot)
44. Dephosphorylation of PIP3 by PTENR44: PIP3 [nuclear] => (nothing)
   modifier: PTEN [nuclear] (raises the rate)
   rate = nuclear * Function_substrate_modifier(d7, PTEN, PIP3)
45. Phopshorylation at PIP3 R45: (nothing) => AKT_phosphorylated [cytoplasm]
   modifiers: AKT_0 [cytoplasm] (raises the rate), PIP3 [nuclear]
   rate = Function_for_R45(p12, AKT_0, PIP3)
46. Dephosphorylation of AKT R46: AKT_phosphorylated [cytoplasm] => (nothing)
   rate = cytoplasm * d8 * AKT_phosphorylated
47. Transcription of p21 gene R47: (nothing) => p21_mRNA [nuclear]
   modifier: p53_arrester [nuclear] (raises the rate)
   rate = nuclear * Function_for_R22(s5, q0_p21, q1_p21, p53_arrester, h, q2)
48. Degradation of p21 mRNA R48: p21_mRNA [nuclear] => (nothing)
   rate = nuclear * g5 * p21_mRNA
49. Translation of p21 mRNA R49: (nothing) => p21_(free) [nuclear]
   modifier: p21_mRNA [nuclear] (raises the rate)
   rate = nuclear * Function_modifier(t5, p21_mRNA)
   GO:0006412
50. Binding of Cyclin_E and p21 R50: p21_(free) [nuclear] + Cyclin_E (free) [nuclear] => Cyclin_E:p21_complex [nuclear]
   rate = nuclear * b5 * p21__free * Cyclin_E__free
51. Dissociation of complex Cyclin_E:p21 R51: Cyclin_E:p21_complex [nuclear] => p21_(free) [nuclear] + Cyclin_E (free) [nuclear]
   rate = nuclear * u6 * Cyclin_E_p21_complex
52. Degradation of p21 R52: p21_(free) [nuclear] => (nothing)
   rate = nuclear * g19 * p21__free
53. Dephosphorylation of Rb1 at S567 R53: (nothing) => Rb1_0_(free) [nuclear]
   modifier: Rb_phosphorylated [nuclear] (raises the rate)
   rate = nuclear * Function_for_R53(d12, Rb_phosphorylated, M2)
54. Binding of Rb1 and E2F1 R54: Rb1_0_(free) [nuclear] => Rb1_0:E2F1 complex [nuclear]
   modifier: E2F1 [nuclear] (raises the rate)
   rate = nuclear * Function_substrate_modifier(b4, E2F1, Rb1_0__free)
55. Phosphorylation of Rb1 by Cyclin_E  R55: Rb1_0_(free) [nuclear] => (nothing)
   modifier: Cyclin_E (free) [nuclear] (raises the rate)
   rate = nuclear * Function_substrate_modifier(p9, Cyclin_E__free, Rb1_0__free)
56. Dissociation of Rb1:E2F1 complex R56: Rb1_0:E2F1 complex [nuclear] => Rb1_0_(free) [nuclear]
   rate = nuclear * u5 * Rb1_0_E2F1_complex
57. Phosphorylation of Rb1 in Rb1:E2F1 complex by Cyclin_ER57: Rb1_0:E2F1 complex [nuclear] => (nothing)
   modifier: Cyclin_E (free) [nuclear] (raises the rate)
   rate = nuclear * Function_substrate_modifier(p10, Cyclin_E__free, Rb1_0_E2F1_complex)
58. Synthesis R58: (nothing) => Cyclin_E (free) [nuclear]
   rate = nuclear * Constant_flux__irreversible(s10)
   NCIT:C61408
59. Synthesis induced by E2F1 R59: (nothing) => Cyclin_E (free) [nuclear]
   modifier: E2F1 [nuclear] (raises the rate)
   rate = nuclear * Function_for_R59(s9, E2F1, M3)
   NCIT:C61408
60. Degradation R60: Cyclin_E (free) [nuclear] => (nothing)
   rate = nuclear * g20 * Cyclin_E__free
61. Degradation R61: Cyclin_E:p21_complex [nuclear] => (nothing)
   rate = nuclear * g20 * Cyclin_E_p21_complex
62. Transcription of Bax gene R62: (nothing) => Bax_mRNA [nuclear]
   modifier: p53_killer [nuclear] (raises the rate)
   rate = nuclear * Function_for_R22(s4, q0_bax, q1_bax, p53_killer, h, q2)
63. Degradation of Bax mRNA R63: Bax_mRNA [nuclear] => (nothing)
   rate = nuclear * g4 * Bax_mRNA
64. Translation of Bax mRNA R64: (nothing) => Bax_(free) [nuclear]
   modifier: Bax_mRNA [nuclear] (raises the rate)
   rate = nuclear * Function_modifier(t4, Bax_mRNA)
   GO:0006412
65. Dissociation of Bax:BclXL complex R65: Bax:BclXL_complex [nuclear] => Bax_(free) [nuclear] + BclXL_(free) [cytoplasm]
   rate = u1 * Bax_BclXL_complex
66. Binding of Bax and BclXL R66: Bax_(free) [nuclear] + BclXL_(free) [cytoplasm] => Bax:BclXL_complex [nuclear]
   rate = b1 * Bax__free * BclXL__free
67. Degradation R67: Bax_(free) [nuclear] => (nothing)
   rate = nuclear * g9 * Bax__free
68. Dissociation of BclXL:Bad complex R68: (nothing) => BclXL_(free) [cytoplasm]
   modifier: BclXL_Bad_complex [cytoplasm] (raises the rate)
   rate = cytoplasm * Function_modifier(u2, BclXL_Bad_complex)
69. Degradation of Bax in Bax:BclXL complex R69: Bax:BclXL_complex [nuclear] => BclXL_(free) [cytoplasm]
   rate = g16 * Bax_BclXL_complex
70. Phosphorylation of Bad in BclXL:Bad complex R70: (nothing) => BclXL_(free) [cytoplasm]
   modifiers: AKT_phosphorylated [cytoplasm], BclXL_Bad_complex [cytoplasm] (raises the rate)
   rate = cytoplasm * Function_modifier1_modifier2(p7, AKT_phosphorylated, BclXL_Bad_complex)
71. Binding of BclXL and Bad_0 R71: BclXL_(free) [cytoplasm] + Bad_0_(free) [cytoplasm] => (nothing)
   rate = cytoplasm * b2 * BclXL__free * Bad_0__free
72. Dephosphorylation R72: Bad_phosphorylated_(free) [cytoplasm] => Bad_0_(free) [cytoplasm]
   rate = cytoplasm * d9 * Bad_phosphorylated__free
73. Dissociation of BclXL:Bad complex R73: (nothing) => Bad_0_(free) [cytoplasm]
   modifier: BclXL_Bad_complex [cytoplasm] (raises the rate)
   rate = cytoplasm * Function_modifier(u2, BclXL_Bad_complex)
74. Phosphorylation of Bad_0 by AKT_p R74: Bad_0_(free) [cytoplasm] => Bad_phosphorylated_(free) [cytoplasm]
   modifier: AKT_phosphorylated [cytoplasm] (raises the rate)
   rate = cytoplasm * Function_substrate_modifier(p7, AKT_phosphorylated, Bad_0__free)
75. Dephosphorylation and dissociation of Bad_p in Bad:14_3_3 complex R75: (nothing) => Bad_0_(free) [cytoplasm]
   modifier: Bad_phosphorylated_Fourteen33_complex [cytoplasm] (raises the rate)
   rate = cytoplasm * Function_modifier(d9, Bad_phosphorylated_Fourteen33_complex)
76. Dissociation of Bad:14-3-3 complex R76: (nothing) => Bad_phosphorylated_(free) [cytoplasm]
   modifier: Bad_phosphorylated_Fourteen33_complex [cytoplasm] (raises the rate)
   rate = cytoplasm * Function_modifier(u3, Bad_phosphorylated_Fourteen33_complex)
77. Phosphorylation of Bad in BclXL:Bad complex and complex Dissociation R77: (nothing) => Bad_phosphorylated_(free) [cytoplasm]
   modifiers: AKT_phosphorylated [cytoplasm], BclXL_Bad_complex [cytoplasm] (raises the rate)
   rate = cytoplasm * Function_modifier1_modifier2(p7, AKT_phosphorylated, BclXL_Bad_complex)
78. Binding of Bad_p and 14-3-3 R78: Bad_phosphorylated_(free) [cytoplasm] => (nothing)
   modifier: Fourteen33_free [nuclear] (raises the rate)
   rate = Function_substrate_modifier(b3, Fourteen33_free, Bad_phosphorylated__free)
79. Synthesis of proCaspase R79: (nothing) => proCaspase [nuclear]
   rate = nuclear * Constant_flux__irreversible(s7)
   NCIT:C61408
80. Degradation of proCaspase R80: proCaspase [nuclear] => (nothing)
   rate = nuclear * g17 * proCaspase
81. Activation of caspases by active (free) Bax R81: proCaspase [nuclear] => Caspase [nuclear]
   modifier: Bax_(free) [nuclear] (raises the rate)
   rate = nuclear * Function_substrate_modifier(a1, Bax__free, proCaspase)
82. Activation_autoactivation of caspases R82: proCaspase [nuclear] => Caspase [nuclear]
   rate = nuclear * Function_for_R82(a2, Caspase, proCaspase)
83. Degradation of caspases R83: Caspase [nuclear] => (nothing)
   rate = nuclear * g18 * Caspase

Rules and equations
- rep = has_DNA_DSB_repair * 0.001
- h2 = can_Caspase_make_DNA_DSB * 1e-13
- ATM_0 = ATM_tot - ATM_phosphorylated
- Rb_phosphorylated = Rb_tot - Rb1_0__free - Rb1_0_E2F1_complex
- AKT_0 = AKT_tot - AKT_phosphorylated
- PIP2 = PIP_tot - PIP3
- SIAH1_phosphorylated = SIAH1_tot - SIAH1_0
- BclXL_Bad_complex = BclXL_tot - BclXL__free - Bax_BclXL_complex
- Bad_phosphorylated_Fourteen33_complex = Bad_tot - BclXL_Bad_complex - Bad_0__free - Bad_phosphorylated__free
- E2F1 = E2F1_tot - Rb1_0_E2F1_complex
- Fourteen33_free = Fourteen33_tot - Bad_phosphorylated_Fourteen33_complex
- time_days = time / 86400
- DNA_DSB_due_to_IR = IR_Gy * DNA_DSB_per_IR_Gy / tp2

Functions
- Constant_flux__irreversible(v) = v
- Function_for_R22(s3, q0_mdm2, q1_mdm2, y6, h, q2) = s3 * (q0_mdm2 + q1_mdm2 * y6^h) / (q2 + q0_mdm2 + q1_mdm2 * y6^h)
- Function_for_R45(p12, AKT_0, y18) = p12 * AKT_0 * y18
- Function_for_R8(g7, y4, y3, y12) = g7 * y4 * (y3 + y12)^2
- Function_for_R43(p8, PIP2, PI3K_tot) = p8 * PIP2 * PI3K_tot
- Function_for_R59(s9, E2F1, M3) = s9 * E2F1^2 / (M3^2 + E2F1^2)
- Function_for_R4(p1, ATM_0, y1, h, M1) = p1 * ATM_0 * y1^h / (y1^h + M1^h)
- Function_for_R12(g101, g11, y12, h, y5) = (g101 + g11 * y12^h) * y5
- Function_for_R2(y1, rep, DNA_DSB_RepairCplx_total) = y1 * rep / (y1 + DNA_DSB_RepairCplx_total)
- Function_modifier(k, modifier) = k * modifier
- Function_for_R1(h1, DNA_DSB_DUE_to_IR, is_IR_switched_on, h2, y33, DNA_DSB_max, y1) = (h1 * DNA_DSB_DUE_to_IR * is_IR_switched_on + h2 * y33) * (DNA_DSB_max - y1)
- Function_for_R53(d12, Rb_p, M2) = d12 * Rb_p / (M2 + Rb_p)
- Function_modifier1_modifier2(k, modifier1, modifier2) = k * modifier1 * modifier2
- Function_for_R82(a2, y33, y32) = a2 * y33^2 * y32
- Function_substrate_modifier(k, modifier, substrate) = k * modifier * substrate

Parameters
is_IR_switched_on = 0; h1 = 1e-06; can_Caspase_make_DNA_DSB = 1; has_DNA_DSB_repair = 1; a1 = 3e-10; a2 = 1e-12; q0_pten = 1e-05; q0_wip1 = 1e-05; q0_mdm2 = 0.0001; q0_bax = 1e-05; q0_p21 = 1e-05; q1_pten = 3e-13
q1_mdm2 = 3e-13; q1_wip1 = 3e-13; q1_p21 = 3e-13; q1_bax = 3e-13; q2 = 0.003; s1 = 0.1; s2 = 0.03; s3 = 0.1; s4 = 0.03; s5 = 0.1; t1 = 0.1; t2 = 0.1
t3 = 0.1; t4 = 0.1; t5 = 0.1; s6 = 300; s7 = 30; s8 = 30; s9 = 30; s10 = 3; p1 = 0.0003; p2 = 1e-08; p3 = 3e-08; p4 = 1e-10
p5 = 1e-08; p6 = 1e-08; p7 = 3e-09; p8 = 3e-09; p9 = 3e-06; p10 = 3e-06; p11 = 1e-10; p12 = 1e-09; d1 = 1e-08; d2 = 3e-05; d3 = 0.0001; d4 = 1e-10
d5 = 0.0001; d6 = 1e-10; d7 = 3e-07; d8 = 0.0001; d9 = 3e-05; d10 = 0.0001; d11 = 1e-10; d12 = 10000; b1 = 3e-05; b2 = 0.003; b3 = 0.003; b4 = 1e-05
b5 = 1e-05; u1 = 0.001; u2 = 0.001; u3 = 0.001; u5 = 0.0001; u6 = 0.0001; i1 = 0.001; g1 = 0.0003; g2 = 0.0003; g3 = 0.0003; g4 = 0.0003; g5 = 0.0003
g6 = 3e-05; g7 = 1e-13; g8 = 0.0003; g9 = 0.0001; g10 = 1e-05; g101 = 1e-05; g11 = 1e-11; g12 = 1e-13; g13 = 1e-13; g14 = 0.0001; g15 = 3e-05; g16 = 0.0001
g17 = 0.0003; g18 = 0.0003; g19 = 0.0003; g20 = 0.0001; h = 2; M1 = 5; M2 = 100000; M3 = 200000; DNA_DSB_RepairCplx_total = 20; DNA_DSB_max = 1e+06; IR_Gy = 2; DNA_DSB_per_IR_Gy = 10
tp2 = 600

Initial assignments
- SIAH1_0 = SIAH1_tot
- Rb1_0__free = Rb_tot
- BclXL__free = BclXL_tot
- Bad_0__free = Bad_tot

Events
- Irradiation phase: when 2592000 <= time and time <= 2592600, set is_IR_switched_on = 1
- Stop Irradiation phase: when time >= 2592601, set is_IR_switched_on = 0